Complex: ESR1-NCOA3 complex
Species: Homo sapiens
Database: CORUM
Description: ESR1 and NCOA2 bind in a ligand-dependent fashion.
Synonyms: ESR1-SRC3 complex; ESR1-AIB1 complex
Functions: nucleus; response to estradiol; positive regulation of DNA-templated transcription; cellular response to steroid hormone stimulus
Disease: Evaluation of 105 unselected specimens of primary breast cancer found NCOA3 amplification in approximately 10 percent and high expression in 64 percent of the primary tumors analyzed.
Drugs: Using luciferase reporter gene experiments in CV-1 cells, it was shown that estradiol (E2) increases the activity of the ESR1-NCOA3 complex (PMID: 9252329). Tamoxifen decreases the transactivation activity of ESR1.
Cell line: in vitro
Purification: gst pull down
Reference: PMID 9252329

Subunits (2):
- ESR1 (estrogen receptor 1): Estrogen receptor
- NCOA3 (nuclear receptor coactivator 3): Nuclear receptor coactivator 3
